Protein: ZFPM1 (zinc finger protein, FOG family member 1)
Species: Homo sapiens
Database: PhosphoSitePlus regulatory sites
Protein type: C2H2-type zinc finger protein; Transcription regulation
UniProt: Q8IX07

Modified sites with a known effect (2):
- K463 sumoylation: PAAPRSIkVEAVEEP | function: molecular association, regulation | protein binding: CTBP1 (induced) | PMID 20587419
- K501 sumoylation: SPAPARVkAELSSPT | function: molecular association, regulation | protein binding: CTBP1 (induced) | PMID 20587419
